A human disease entry

[Genes]
* GZF1 (GDNF inducible zinc finger protein 1)

The disease described above: Joint laxity, short stature, and myopia
KEGG disease H02502
Category: Congenital malformation

Joint laxity, short stature, and myopia (JLSM) is a rare autosomal recessive connective-tissue disease caused by mutations in GZF1. JLSM is characterized by severe myopia and significant articular involvement. GZF1 encodes a transcription factor which is expressed in the eyes and limbs.

[Classification]
* Human diseases in ICD-11 classification > 20 Developmental anomalies > Multiple developmental anomalies or syndromes > LD28  Syndromes with connective tissue involvement as a major feature

[Cross-references]
* ICD-11: LD28.Y
* MeSH: D007593
* OMIM: 617662

[References]
* Patel N et al. GZF1 Mutations Expand the Genetic Heterogeneity of Larsen Syndrome. Am J Hum Genet 100:831-836 (2017) doi:10.1016/j.ajhg.2017.04.008
